A compound

Properties:
* Formula: C20H22O7
* Exact mass: 374.1366
* Mol weight: 374.38

Classification:
* Phytochemical compounds > Terpenoids > Sesquiterpenoids (C15) > Germacrenes

The compound described above: Elephantin
KEGG compound C09402

Cross-references:
* CAS: 21899-50-3
* PubChem: 11593
* ChEBI: 520527
* KNApSAcK: C00000311
* NIKKAJI: J15.341I
